Pathway figure: Overview of the treatments in the context of previous results obtained with a test system based on the fluorescent reporter protein H 6-GFP-BD-CVIL in transgenic tobacco BY-2 cells
Paper: The effect of MEP pathway and other inhibitors on the intracellular localization of a plasma membrane-targeted, isoprenylable GFP reporter protein in tobacco BY-2 cells. Michael Hartmann, et al. F1000Res. 2013;2:170. PMC3886798, SF3
Candidate Homo sapiens genes, from OCR of the figure and alias matching: FOS, NRAS, ATP2A2, PGGT1B, HRAS, NANS

Caption: In previous studies, the following phenotypes were observed after treatments of the transgenic H 6-GFP-DB-CVIL cell line with inhibitors of both isoprenoid biosynthetic pathways: Inhibition of the cytosolic MVA pathway by mevinolin (MEV) a specific inhibitor of HMG-CoA reductase (HMGR) did not exhibit any detectable effect on the intracellular localization of the prenylable GFP fusion protein which predominantly associated with the plasma membrane (PM), as observed under control conditions. Specific inhibition of DXS and DXR, key enzymes in the plastidial MEP pathway by oxoclomazone (OC) and fosmidomycin (Fos), respectively, however lead to a dramatic mislocalization of the GFP fluorescence (compare main text for more detailed information) to the nuclear compartment (N/Nu). A similar effect was observed with compounds that interfere with protein geranylgeranyltransferase type I (PGGT-1). This differential localization of the GFP fusion protein in response to inhibitors of the two coexisting routes leading to the synthesis of the universal C5 precursors IPP (and its isomer DMAPP) in plants indicates the suitability of this system for screening of compounds with potential antimicrobial and herbicidal activities. In the present study this potential for drug screening will be addressed by testing novel compounds, specifically designed to inhibit DXS and DXR enzyme activity, thereby validating the test system (yellow box A). In addition, the impact of various inhibitors targeting enzymes involved in the early steps of phytosterol biosynthesis, one of the main routes of cytosolic FPP within the plant cell, will be investigated (yellow box B). Finally, the effect of post-prenylation inhibitors on the localization/transport of H6-GFP-DB-CVIL is addressed, especially in the light of prior experiments aimed at clarifying the details of its yet unknown transport to the PM (yellow box C). These experiments have to be seen in the context of the fate and intracellular transport of typical mammalian isoprenylated proteins, such as members of the RAS family, that play an important role in the development of certain varieties of cancer (compare with discussion in the main text).
